Organism: Saccharomyces cerevisiae S288C
EC: 6.3.1.2

## Reactions catalysed
Ammonia + L-Glutamic acid + Adenosine triphosphate => L-Glutamine + Adenosine diphosphate + Phosphate

Enzyme or complex: Glutamine synthetase (GLN1, UniProt P32288)